Organism: Homo sapiens

Receptors in cell-cell communication lists:
1. ACKR3 (Atypical chemokine receptor 3): listed by MetaLinksDB; metabolite binding; score 322
2. ADORA1 (Adenosine receptor A1): listed by MetaLinksDB; metabolite binding; score 322
3. ADORA2A (Adenosine receptor A2a): listed by MetaLinksDB; metabolite binding; score 322
4. ADORA2B (Adenosine receptor A2b): listed by MetaLinksDB; metabolite binding; score 322
5. ADRA1A (Alpha-1A adrenergic receptor): listed by MetaLinksDB; metabolite binding; score 322
6. ADRA1B (Alpha-1B adrenergic receptor): listed by MetaLinksDB; metabolite binding; score 322
7. ADRA1D (Alpha-1D adrenergic receptor): listed by MetaLinksDB; metabolite binding; score 322
8. ADRA2A (Alpha-2A adrenergic receptor): listed by MetaLinksDB; metabolite binding; score 322
9. ADRA2C (Alpha-2C adrenergic receptor): listed by MetaLinksDB; metabolite binding; score 322
10. ADRB1 (Beta-1 adrenergic receptor): listed by MetaLinksDB; metabolite binding; score 322
11. ADRB2 (Beta-2 adrenergic receptor): listed by MetaLinksDB; metabolite binding; score 322
12. ADRB3 (Beta-3 adrenergic receptor): listed by MetaLinksDB; metabolite binding; score 322
13. AGTR1 (Type-1 angiotensin II receptor): listed by MetaLinksDB; metabolite binding; score 322
14. AGTR2 (Type-2 angiotensin II receptor): listed by MetaLinksDB; metabolite binding; score 322
15. APLNR (Apelin receptor): listed by MetaLinksDB; metabolite binding; score 322
16. AVPR1A (Vasopressin V1a receptor): listed by MetaLinksDB; metabolite binding; score 322
17. AVPR1B (Vasopressin V1b receptor): listed by MetaLinksDB; metabolite binding; score 322
18. AVPR2 (Vasopressin V2 receptor): listed by MetaLinksDB; metabolite binding; score 322
19. BDKRB1 (B1 bradykinin receptor): listed by MetaLinksDB; metabolite binding; score 322
20. BRS3 (Bombesin receptor subtype-3): listed by MetaLinksDB; metabolite binding; score 322
21. CCKAR (Cholecystokinin receptor type A): listed by MetaLinksDB; metabolite binding; score 322
22. CCKBR (Gastrin/cholecystokinin type B receptor): listed by MetaLinksDB; metabolite binding; score 322
23. CCR1 (C-C chemokine receptor type 1): listed by MetaLinksDB; metabolite binding; score 322
24. CCR3 (C-C chemokine receptor type 3): listed by MetaLinksDB; metabolite binding; score 322
25. CCR4 (C-C chemokine receptor type 4): listed by MetaLinksDB; metabolite binding; score 322
26. CCR5 (C-C chemokine receptor type 5): listed by MetaLinksDB; metabolite binding; score 322
27. CCR9 (C-C chemokine receptor type 9): listed by MetaLinksDB; metabolite binding; score 322
28. CNR1 (Cannabinoid receptor 1): listed by MetaLinksDB; metabolite binding; score 322
29. CNR2 (Cannabinoid receptor 2): listed by MetaLinksDB; metabolite binding; score 322
30. CXCR4 (C-X-C chemokine receptor type 4): listed by MetaLinksDB; metabolite binding; score 322
31. CXCR6 (C-X-C chemokine receptor type 6): listed by MetaLinksDB; metabolite binding; score 322
32. DRD2 (Dopamine receptor D2): listed by MetaLinksDB; metabolite binding; score 322
33. DRD3 (Dopamine receptor D3): listed by MetaLinksDB; metabolite binding; score 322
34. DRD4 (Dopamine receptor D4): listed by MetaLinksDB; metabolite binding; score 322
35. DRD5 (Dopamine receptor D5): listed by MetaLinksDB; metabolite binding; score 322
36. EDNRA (Endothelin-1 receptor): listed by MetaLinksDB; metabolite binding; score 322
37. EDNRB (Endothelin receptor type B): listed by MetaLinksDB; metabolite binding; score 322
38. FFAR4 (Free fatty acid receptor 4): listed by MetaLinksDB; metabolite binding; score 322
39. GALR1 (Galanin receptor type 1): listed by MetaLinksDB; metabolite binding; score 322
40. GALR2 (Galanin receptor type 2): listed by MetaLinksDB; metabolite binding; score 322
41. GALR3 (Galanin receptor type 3): listed by MetaLinksDB; metabolite binding; score 322
42. GHSR (Growth hormone secretagogue receptor type 1): listed by MetaLinksDB; metabolite binding; score 322
43. GNRHR (Gonadotropin-releasing hormone receptor): listed by MetaLinksDB; metabolite binding; score 322
44. GPR119 (Glucose-dependent insulinotropic receptor): listed by MetaLinksDB; metabolite binding; score 322
45. GPR12 (G protein-coupled receptor 12): listed by MetaLinksDB; metabolite binding; score 322
46. GPR135 (G protein-coupled receptor 135): listed by MetaLinksDB; metabolite binding; score 322
47. GPR139 (Probable G protein-coupled receptor 139): listed by MetaLinksDB; metabolite binding; score 322
48. GPR142 (G protein-coupled receptor 142): listed by MetaLinksDB; metabolite binding; score 322
49. GPR148 (Probable G protein-coupled receptor 148): listed by MetaLinksDB; metabolite binding; score 322
50. GPR150 (Probable G protein-coupled receptor 150): listed by MetaLinksDB; metabolite binding; score 322
51. GPR151 (G protein-coupled receptor 151): listed by MetaLinksDB; metabolite binding; score 322
52. GPR173 (Probable G protein-coupled receptor 173): listed by MetaLinksDB; metabolite binding; score 322
53. GPR176 (G protein-coupled receptor 176): listed by MetaLinksDB; metabolite binding; score 322
54. GPR19 (Probable G protein-coupled receptor 19): listed by MetaLinksDB; metabolite binding; score 322
55. GPR22 (G protein-coupled receptor 22): listed by MetaLinksDB; metabolite binding; score 322
56. GPR26 (G protein-coupled receptor 26): listed by MetaLinksDB; metabolite binding; score 322
57. GPR27 (Probable G protein-coupled receptor 27): listed by MetaLinksDB; metabolite binding; score 322
58. GPR3 (G protein-coupled receptor 3): listed by MetaLinksDB; metabolite binding; score 322
59. GPR37 (Prosaposin receptor GPR37): listed by MetaLinksDB; metabolite binding; score 322
60. GPR37L1 (G protein-coupled receptor 37-like 1): listed by MetaLinksDB; metabolite binding; score 322
61. GPR39 (G protein-coupled receptor 39): listed by MetaLinksDB; metabolite binding; score 322
62. GPR45 (Probable G protein-coupled receptor 45): listed by MetaLinksDB; metabolite binding; score 322
63. GPR52 (G protein-coupled receptor 52): listed by MetaLinksDB; metabolite binding; score 322
64. GPR6 (G protein-coupled receptor 6): listed by MetaLinksDB; metabolite binding; score 322
65. GPR61 (G protein-coupled receptor 61): listed by MetaLinksDB; metabolite binding; score 322
66. GPR62 (G protein-coupled receptor 62): listed by MetaLinksDB; metabolite binding; score 322
67. GPR63 (Probable G protein-coupled receptor 63): listed by MetaLinksDB; metabolite binding; score 322
68. GPR65 (G protein-coupled receptor 65): listed by MetaLinksDB; metabolite binding; score 322
69. GPR78 (G protein-coupled receptor 78): listed by MetaLinksDB; metabolite binding; score 322
70. GPR83 (G protein-coupled receptor 83): listed by MetaLinksDB; metabolite binding; score 322
71. GPR84 (G protein-coupled receptor 84): listed by MetaLinksDB; metabolite binding; score 322
72. GPR85 (Probable G protein-coupled receptor 85): listed by MetaLinksDB; metabolite binding; score 322
73. GPR88 (G protein-coupled receptor 88): listed by MetaLinksDB; metabolite binding; score 322
74. GRPR (Gastrin-releasing peptide receptor): listed by MetaLinksDB; metabolite binding; score 322
75. HCRTR1 (Orexin/Hypocretin receptor type 1): listed by MetaLinksDB; metabolite binding; score 322
76. HCRTR2 (Orexin receptor type 2): listed by MetaLinksDB; metabolite binding; score 322
77. HRH2 (Histamine H2 receptor): listed by MetaLinksDB; metabolite binding; score 322
78. HRH3 (Histamine H3 receptor): listed by MetaLinksDB; metabolite binding; score 322
79. HRH4 (Histamine H4 receptor): listed by MetaLinksDB; metabolite binding; score 322
80. HTR1A (5-hydroxytryptamine receptor 1A): listed by MetaLinksDB; metabolite binding; score 322
81. HTR1B (5-hydroxytryptamine receptor 1B): listed by MetaLinksDB; metabolite binding; score 322
82. HTR1E (5-hydroxytryptamine receptor 1E): listed by MetaLinksDB; metabolite binding; score 322
83. HTR1F (5-hydroxytryptamine receptor 1F): listed by MetaLinksDB; metabolite binding; score 322
84. HTR2B (5-hydroxytryptamine receptor 2B): listed by MetaLinksDB; metabolite binding; score 322
85. HTR2C (5-hydroxytryptamine receptor 2C): listed by MetaLinksDB; metabolite binding; score 322
86. HTR4 (5-hydroxytryptamine receptor 4): listed by MetaLinksDB; metabolite binding; score 322
87. HTR5A (5-hydroxytryptamine receptor 5A): listed by MetaLinksDB; metabolite binding; score 322
88. HTR6 (5-hydroxytryptamine receptor 6): listed by MetaLinksDB; metabolite binding; score 322
89. HTR7 (5-hydroxytryptamine receptor 7): listed by MetaLinksDB; metabolite binding; score 322
90. KISS1R (KiSS-1 receptor): listed by MetaLinksDB; metabolite binding; score 322
91. LPAR1 (Lysophosphatidic acid receptor 1): listed by MetaLinksDB; metabolite binding; score 322
92. LPAR2 (Lysophosphatidic acid receptor 2): listed by MetaLinksDB; metabolite binding; score 322
93. LPAR3 (Lysophosphatidic acid receptor 3): listed by MetaLinksDB; metabolite binding; score 322
94. LTB4R (Leukotriene B4 receptor 1): listed by MetaLinksDB; metabolite binding; score 322
95. LTB4R2 (Leukotriene B4 receptor 2): listed by MetaLinksDB; metabolite binding; score 322
96. MC1R (Melanocyte-stimulating hormone receptor): listed by MetaLinksDB; metabolite binding; score 322
97. MC2R (Adrenocorticotropic hormone receptor): listed by MetaLinksDB; metabolite binding; score 322
98. MC3R (Melanocortin receptor 3): listed by MetaLinksDB; metabolite binding; score 322
99. MC4R (Melanocortin receptor 4): listed by MetaLinksDB; metabolite binding; score 322
100. MC5R (Melanocortin receptor 5): listed by MetaLinksDB; metabolite binding; score 322
101. MCHR1 (Melanin-concentrating hormone receptor 1): listed by MetaLinksDB; metabolite binding; score 322
102. MCHR2 (Melanin-concentrating hormone receptor 2): listed by MetaLinksDB; metabolite binding; score 322
103. MLNR (Motilin receptor): listed by MetaLinksDB; metabolite binding; score 322
104. NMBR (Neuromedin-B receptor): listed by MetaLinksDB; metabolite binding; score 322
105. NMUR1 (Neuromedin-U receptor 1): listed by MetaLinksDB; metabolite binding; score 322
106. NMUR2 (Neuromedin-U receptor 2): listed by MetaLinksDB; metabolite binding; score 322
107. NPBWR2 (Neuropeptides B/W receptor type 2): listed by MetaLinksDB; metabolite binding; score 322
108. NPFFR1 (Neuropeptide FF receptor 1): listed by MetaLinksDB; metabolite binding; score 322
109. NPFFR2 (Neuropeptide FF receptor 2): listed by MetaLinksDB; metabolite binding; score 322
110. NPSR1 (Neuropeptide S receptor): listed by MetaLinksDB; metabolite binding; score 322
111. NPY1R (Neuropeptide Y receptor type 1): listed by MetaLinksDB; metabolite binding; score 322
112. NPY2R (Neuropeptide Y receptor type 2): listed by MetaLinksDB; metabolite binding; score 322
113. NPY4R (Neuropeptide Y receptor type 4): listed by MetaLinksDB; metabolite binding; score 322
114. NPY5R (Neuropeptide Y receptor type 5): listed by MetaLinksDB; metabolite binding; score 322
115. NR5A1 (Steroidogenic factor 1): listed by MetaLinksDB; metabolite binding; score 800
116. NTSR1 (Neurotensin receptor type 1): listed by MetaLinksDB; metabolite binding; score 322
117. NTSR2 (Neurotensin receptor type 2): listed by MetaLinksDB; metabolite binding; score 322
118. OPN1LW (Long-wave-sensitive opsin 1): listed by MetaLinksDB; metabolite binding; score 322
119. OPN1SW (Short-wave-sensitive opsin 1): listed by MetaLinksDB; metabolite binding; score 322
120. OPN3 (Opsin-3): listed by MetaLinksDB; metabolite binding; score 322
121. OPN4 (Melanopsin): listed by MetaLinksDB; metabolite binding; score 322
122. OPN5 (Opsin-5): listed by MetaLinksDB; metabolite binding; score 322
123. OPRD1 (Delta-type opioid receptor): listed by MetaLinksDB; metabolite binding; score 322
124. OPRK1 (Kappa-type opioid receptor): listed by MetaLinksDB; metabolite binding; score 322
125. OPRL1 (Nociceptin receptor): listed by MetaLinksDB; metabolite binding; score 322
126. OPRM1 (Mu-type opioid receptor): listed by MetaLinksDB; metabolite binding; score 322
127. OXTR (Oxytocin receptor): listed by MetaLinksDB; metabolite binding; score 322
128. PRLHR (Prolactin-releasing peptide receptor): listed by MetaLinksDB; metabolite binding; score 322
129. PROKR1 (Prokineticin receptor 1): listed by MetaLinksDB; metabolite binding; score 322
130. PROKR2 (Prokineticin receptor 2): listed by MetaLinksDB; metabolite binding; score 322
131. PTGDR (Prostaglandin D2 receptor): listed by MetaLinksDB; metabolite binding; score 322
132. PTGER1 (Prostaglandin E2 receptor EP1 subtype): listed by MetaLinksDB; metabolite binding; score 322
133. PTGER2 (Prostaglandin E2 receptor EP2 subtype): listed by MetaLinksDB; metabolite binding; score 322
134. PTGER3 (Prostaglandin E2 receptor EP3 subtype): listed by MetaLinksDB; metabolite binding; score 322
135. PTGER4 (Prostaglandin E2 receptor EP4 subtype): listed by MetaLinksDB; metabolite binding; score 322
136. PTGFR (Prostaglandin F2-alpha receptor): listed by MetaLinksDB; metabolite binding; score 322
137. PTGIR (Prostacyclin receptor): listed by MetaLinksDB; metabolite binding; score 322
138. QRFPR (Pyroglutamylated RF-amide peptide receptor): listed by MetaLinksDB; metabolite binding; score 322
139. RHO (Rhodopsin): listed by MetaLinksDB; metabolite binding; score 794
140. RXFP3 (Relaxin-3 receptor 1): listed by MetaLinksDB; metabolite binding; score 322
141. RXFP4 (Relaxin-3 receptor 2): listed by MetaLinksDB; metabolite binding; score 322
142. SSTR1 (Somatostatin receptor type 1): listed by MetaLinksDB; metabolite binding; score 322
143. SSTR2 (Somatostatin receptor type 2): listed by MetaLinksDB; metabolite binding; score 322
144. SSTR4 (Somatostatin receptor type 4): listed by MetaLinksDB; metabolite binding; score 322
145. SSTR5 (Somatostatin receptor type 5): listed by MetaLinksDB; metabolite binding; score 322
146. TAAR1 (Trace amine-associated receptor 1): listed by MetaLinksDB; metabolite binding; score 322
147. TAAR2 (Trace amine-associated receptor 2): listed by MetaLinksDB; metabolite binding; score 322
148. TAAR5 (Trace amine-associated receptor 5): listed by MetaLinksDB; metabolite binding; score 322
149. TAAR6 (Trace amine-associated receptor 6): listed by MetaLinksDB; metabolite binding; score 322
150. TAAR8 (Trace amine-associated receptor 8): listed by MetaLinksDB; metabolite binding; score 322
151. TBXA2R (Thromboxane A2 receptor): listed by MetaLinksDB; metabolite binding; score 322
152. TRHR (Thyrotropin-releasing hormone receptor): listed by MetaLinksDB; metabolite binding; score 322
153. UTS2R (Urotensin-2 receptor): listed by MetaLinksDB; metabolite binding; score 322

Ligand: PE(16:0/16:0)